L-arginine degradation via ADI pathway in Borreliella afzelii (strain PKo) (Borrelia afzelii)

Class: Amino-acid degradation

Sub-pathway: carbamoyl phosphate from L-arginine
Step 1 of 2: Arginine deiminase, gene arcA (BAPKO_0896), UniProt Q0SM08, EC 3.5.3.6
  L-arginine + H2O = L-citrulline + NH4(+) [RHEA:19597]
  Location: Cytoplasm
  Evidence for the pathway: by sequence model
Step 2 of 2: Ornithine carbamoyltransferase, gene arcB (BAPKO_0897), UniProt Q0SM07, EC 2.1.3.3
  carbamoyl phosphate + L-ornithine = L-citrulline + phosphate + H(+) [RHEA:19513]
  Location: Cytoplasm
  Function: Reversibly catalyzes the transfer of the carbamoyl group from carbamoyl phosphate (CP) to the N(epsilon) atom of ornithine (ORN) to produce L-citrulline.
  Evidence for the pathway: by sequence model
